MNXR195857: reaction in the MetaNetX namespace

Reaction: 1-formylindan-2-one (MNXM1370491) + H(+) (MNXM1) + pyruvate (MNXM23) = 2-Hydroxy-4-(2-oxo-1,3-dihydro-2H-inden-1-ylidene)but-2-enoic acid (MNXM1371588) + H2O (WATER)
Mass and charge balanced.
Compounds:
- 1-formylindan-2-one (MNXM1370491; chebi:28779), C10H8O2, charge 0, SMILES O=CC1C(=O)CC2=C1C=CC=C2
- H(+) (MNXM1; mnx:PROTON), H, charge 1, SMILES [H+]
- pyruvate (MNXM23; chebi:15361), C3H3O3, charge -1, SMILES CC(=O)C(=O)[O-]
- 2-Hydroxy-4-(2-oxo-1,3-dihydro-2H-inden-1-ylidene)but-2-enoic acid (MNXM1371588; keggC:C07725), C13H10O4, charge 0, SMILES O=C(O)/C(O)=C/C=C1\CC2=CC=CC=C2C1=O
- H2O (WATER; mnx:WATER), H2O, charge 0, SMILES [H]O[H]

The same reaction in each source database:
- KEGG R05544: 2-Hydroxy-4-(2-oxo-1,3-dihydro-2H-inden-1-ylidene)but-2-enoic acid + H2O <=> 1-Formyl-2-indanone + Pyruvate
